MNXR174525: Mg2+-ATPase

Reaction: H(+) [side 1] + ADP [side 1] + 2,3-bis-O-geranylfarnesyl-sn-glycero-1-phospho-1'-myo-inositol [side 2] + phosphate [side 1] = ATP [side 1] + 2,3-bis-O-geranylfarnesyl-sn-glycero-1-phospho-1'-myo-inositol [side 1] + H2O [side 1]
Mass and charge balanced. Transport between compartments.
EC numbers: 3.6.3.1 (Transferred entry: 7.6.2.1)

The same reaction in each source database:
- ModelSEED rxn18197 (Mg2+-ATPase; 3.6.3.1-RXN.ce.metaexp.CPD-12456_CPD-12456; ATP phosphohydrolase (phospholipid-flipping); aminophospholipid-transporting ATPase; flippase; phospholipid-translocating ATPase): H2O [inside] + ATP [inside] + C25, C25 diether lipid [inside] = ADP [inside] + Phosphate [inside] + H+ [inside] + C25, C25 diether lipid [outside]
